MNXR201946: reaction in the MetaNetX namespace

Reaction: GTP (MNXM1103553) [side 1] + CTP (MNXM1103718) [side 2] = GTP (MNXM1103553) [side 2] + CTP (MNXM1103718) [side 1]
Mass and charge balanced. Transport between compartments.
Compounds:
- GTP (MNXM1103553; chebi:37565), C10H12N5O14P3, charge -4, SMILES NC1=NC2=C(N=CN2[C@@H]2O[C@H](COP(=O)([O-])OP(=O)([O-])OP(=O)([O-])[O-])[C@@H](O)[C@H]2O)C(=O)N1
- CTP (MNXM1103718; chebi:37563), C9H12N3O14P3, charge -4, SMILES NC1=NC(=O)N([C@@H]2O[C@H](COP(=O)([O-])OP(=O)([O-])OP(=O)([O-])[O-])[C@@H](O)[C@H]2O)C=C1

The same reaction in each source database:
- Rhea 73619: CTP(out) + GTP(in) = CTP(in) + GTP(out)
